Candidate Homo sapiens genes, from OCR of the figure and alias matching: COL17A1, SEMA6A, IL10, CD163, MRC1, MMP9, SPACA9, SPG21

Caption: BF-induced M2-type macrophages in the auto-inflammatory response associated to BP. Bullous pemphigoid is characterized by the production of autoantibodies against two proteins of the hemidesmosome structure, BP180 and BP230. The binding of BP autoantibodies ① onto their target initiates the activation of the complement pathway ② which then provokes the release of chemokines and cytokines by mast cells ③. These pro-inflammatory molecules trigger subsequent recruitment of inflammatory cells at the dermal-epidermal junction ④. Inflammatory key mediators secreted by these latter cells induce an overexpression of proteases, such as the matrix-metalloproteinases-9 (MMP9) and the neutrophil elastase, which are involved in extracellular matrix (ECM) degradation and blister formation ⑤. We here further demonstrated the ability of blister fluid to induce M2-type macrophages at site of skin lesion by increasing CD163, CD206, and IL-10 expression. BF-induced M2-type macrophages also show pro-inflammatory function by releasing MMP-9 and then participating to pathophysiological process of BP. Under corticotherapy the auto-amplification process associated to pro-inflammatory cell interaction is dismantled. Indeed, steps ③, ④, and ⑤ are inhibited. In addition, we showed that inhibition of MMP-9 production by methylprednisolone was not associated with a switch toward a M1 macrophage phenotype, but instead reinforced their M2-type phenotype promoting tissue regeneration and repair.
Paper: Blister Fluid Induces MMP-9-Associated M2-Type Macrophages in Bullous Pemphigoid. Meriem Riani, et al. Front Immunol. 2019;10:1858. PMC6692716, F8
Pathway figure: BF-induced M2-type macrophages in the auto-inflammatory response associated to BP
